MNXR182066: quinone reductase

Reaction: NADH (MNXM10) + H(+) (MNXM1) + demethylphylloquinone (MNXM35431) = demethylphylloquinol (MNXM11334) + NAD(+) (MNXM8)
Mass and charge balanced.
Compounds:
- NADH (MNXM10; chebi:57945), C21H27N7O14P2, charge -2, SMILES NC(=O)C1=CN([C@@H]2O[C@H](COP(=O)([O-])OP(=O)([O-])OC[C@H]3O[C@@H](N4C=NC5=C4N=CN=C5N)[C@H](O)[C@@H]3O)[C@@H](O)[C@H]2O)C=CC1
- H(+) (MNXM1; mnx:PROTON), H, charge 1, SMILES [H+]
- demethylphylloquinone (MNXM35431; chebi:31087), C30H44O2, charge 0, SMILES C/C(=C\CC1=CC(=O)C2=C(C=CC=C2)C1=O)CCC[C@H](C)CCC[C@H](C)CCCC(C)C
- demethylphylloquinol (MNXM11334; chebi:87844), C30H46O2, charge 0, SMILES C/C(=C\CC1=CC(O)=C2C=CC=CC2=C1O)CCC[C@H](C)CCC[C@H](C)CCCC(C)C
- NAD(+) (MNXM8; chebi:57540), C21H26N7O14P2, charge -1, SMILES NC(=O)C1=CC=C[N+]([C@@H]2O[C@H](COP(=O)([O-])OP(=O)([O-])OC[C@H]3O[C@@H](N4C=NC5=C4N=CN=C5N)[C@H](O)[C@@H]3O)[C@@H](O)[C@H]2O)=C1
EC numbers: 1.6.5.2 (NAD(P)H dehydrogenase (quinone))

The same reaction in each source database:
- ModelSEED rxn36827 (quinone reductase; DT-diaphorase; NAD(P)H dehydrogenase; NAD(P)H dehydrogenase (quinone); NAD(P)H menadione reductase; NAD(P)H-quinone dehydrogenase; NAD(P)H-quinone oxidoreductase; NAD(P)H2 dehydrogenase (quinone); NAD(P)H: (quinone-acceptor)oxidoreductase; NAD(P)H: menadione oxidoreductase; NAD(P)H:(quinone-acceptor) oxidoreductase; NAD(P)H:quinone oxidoreductase; NADH-menadione reductase; NQO1; NQOR-RXN.c.metaexp.CPD-12830_CPD-6947_NAD_NADH; QR1; dehydrogenase, reduced nicotinamide adenine dinucleotide (phosphate, quinone); diaphorase; flavoprotein NAD(P)H-quinone reductase; menadione oxidoreductase; menadione reductase; naphthoquinone reductase; p-benzoquinone reductase; phylloquinone reductase; reduced NAD(P)H dehydrogenase; reduced nicotinamide-adenine dinucleotide (phosphate) dehydrogenase; viologen accepting pyridine nucleotide oxidoreductase; vitamin K reductase; vitamin-K reductase): NADH + H+ + Demethylphylloquinone = NAD + 3-phytyl-1,4-naphtoquinol
- ModelSEED rxn36905 (quinone reductase; DT-diaphorase; NAD(P)H dehydrogenase; NAD(P)H dehydrogenase (quinone); NAD(P)H menadione reductase; NAD(P)H-quinone dehydrogenase; NAD(P)H-quinone oxidoreductase; NAD(P)H2 dehydrogenase (quinone); NAD(P)H: (quinone-acceptor)oxidoreductase; NAD(P)H: menadione oxidoreductase; NAD(P)H:(quinone-acceptor) oxidoreductase; NAD(P)H:quinone oxidoreductase; NADH-menadione reductase; NQO1; NQOR-RXN.d.metaexp.CPD-12830_CPD-6947_NAD_NADH; QR1; dehydrogenase, reduced nicotinamide adenine dinucleotide (phosphate, quinone); diaphorase; flavoprotein NAD(P)H-quinone reductase; menadione oxidoreductase; menadione reductase; naphthoquinone reductase; p-benzoquinone reductase; phylloquinone reductase; reduced NAD(P)H dehydrogenase; reduced nicotinamide-adenine dinucleotide (phosphate) dehydrogenase; viologen accepting pyridine nucleotide oxidoreductase; vitamin K reductase; vitamin-K reductase): NADH + H+ + Demethylphylloquinone = NAD + 3-phytyl-1,4-naphtoquinol
